Organisms with evidence: Zea mays, Arabidopsis thaliana
Source: PlantCyc 17.0

Reaction steps:
1. starch + n ATP + n H2O => a 6-phosphogluco-amylopectin + n AMP + n phosphate (EC 2.7.9.4)
   enzyme: starch, water dikinase [Arabidopsis thaliana], encoded by GWD (AT1G10760); evidence: PMID 19325165, 18419779, 11487701. Note: GWD (glucan, water dikinase) is a monomeric protein found in the plastid that plays a crucial role in starch degradation. By phosphorylating the hydroxyl group on the C6 carbon of glucosyl residues in starch, GWD appears to cause structural changes in starch that put it in a transition state where the phosphoglucan chains become less ordered, though they are still insoluble. These glucans can then served as good substrates for the downstream enzyme PWD that promotes solubilization of the starch [PMID 15618411, 18419779, 19325165]. In in vitro experiments, GWD shows a preference for the model substrate crystalline maltodextrin, and has a specific activty of 56.3 +/- 4 nmol phosphate incorporated mg^-1 protein min^-1 with it. Crystalline maltodextrin adopts a B-type allomorph, also found in the starch of Arabidopsis leaves, potato leaves, and potato tubers, and starch in these tissues can be acted on by GWD, but the level of activity is significantly reduced. The next highest level of activity, measured for Arabidopsis leaves that lack functional GWD, is only 11.2 +/- 1.4 nmol phosphate incorporated mg^-1 protein min^-1. Within glucan chains, this enzymes seems to prefer phosphorylating the hydroxyl group on the C6 carbon of glucose [PMID 11487701, 16914145]. Analysis of the products formed by incubation of GWD with crystalline maltodextrin indicate it can form mono-, di-, and triphosphate glucan chains with degrees of polymerization ranging from 10-37 residues. GWD activity in vivo is expected to be high during the night when transitory starch reserves created during photosynthesis in the leaf are broken down to form usable sugars, such as sucrose. Consistent with this model, there is evidence that GWD mRNA levels peak at the end of the light period, however, there is no evidence that the GWD protein levels change throughout the day. The biological activity of this enzyme in vivo is supported by the phenotype of the sex1 GWD mutants that have reduced levels of glucose-6-phosphate in their starch. The elevated level of overall starch in these mutants highlights the importance of GWD for starch degradation.
2. a 6-phosphogluco-amylopectin + n ATP + n H2O => a 6-phosphogluco-3-phosphogluco-amylopectin + n AMP + n phosphate (EC 2.7.9.5)
   enzyme: 6-phosphoglucan starch, water dikinase [Arabidopsis thaliana], encoded by PWD (AT5G26570); evidence: PMID 19325165, 18419779, 15618411, 15686522, 11487701. Note: PWD (phosphoglucan, water dikinase) is a plastidial enzyme that plays a crucial role in starch degradation. By phosphorylating the hydroxyl group on the C3 carbon of glucosyl residues in 6-phosphogluco-starch, PWD appears to promote starch solubilization. In in vitro experiments, PWD only acts on the model substrate crystalline maltodextrin after this glucan has been pre-phosphorylated by GWD. For this presumed slightly disorderd crystalline poly-6-phosphogluco maltodextrin substrate, PWD has a specific activty of 2 nmol phosphate incorporated mg^-1 protein min^-1. Crystalline maltodextrin adopts a B-type allomorph, also found in the starch of Arabidopsis leaves, potato leaves, potato tubers, and amylose extender maize kernals and it is presumed that PWD will act on these starches after they have been acted on by a glucan, water dikinase like GWD [PMID 19325165, 18419779]. Within glucan chains, this enzymes seems to prefer phosphorylating the hydroxyl group on the C3 carbon of glucose [PMID 16914145, 15618411, 15686522]. PWD mRNA is expressed throughout the plant. PWD activity in vivo is expected to be high during the night when transitory starch reserves created during photosynthesis in the leaf are broken down to form usable sugars, such as sucrose. Consistent with this model, there is evidence that both PWD and GWD mRNA levels peak at the end of the light period, however, there is no evidence that the GWD protein levels change throughout the day and it is not clear whether PWD protein levels fluctuate diurnally. The biological activity of this enzyme in vivo is supported by the phenotype of plants with downregulated PWD activity that have an overall elevation in the level of starch, but a reduced level of glucose-3-phosphate in their starch [PMID 15686522, 15618411].
3. a 6-phosphogluco-3-phosphogluco-amylopectin + n H2O => an exposed unphosphorylated, unbranched malto-oligosaccharide tail on amylopectin + n phosphate (EC 3.1.3)
   enzyme: 6-phosophogluco-3-phosphogluco-starch phosphatase [Arabidopsis thaliana], encoded by SEX4 (AT3G52180); evidence: PMID 20679247, 18419779, 20018599, 19141707. Note: SEX4 is a Laforin-like dual-specific phosphatase that acts on phosphorylated maltodextrin strands as well as phosphorylated starch granules in vitro[PMID 20018599, 19141707]. Studies have shown that in chloroplasts, the sequential action of the glucan, water dikinase (GWD) and phosphoglucan, water dikinase (PWD) enzymes lead to the phosphorylation of amylopectin on the C6 and C3 residues of glucose. SEX4 can remove phosphate groups from both of these residues. sex4 mutants have elevated starch levels and accumulate significant amounts of soluble phosphorylated intermediates of starch breakdown.
4. a 6-phosphogluco-amylopectin + n H2O => an exposed unphosphorylated, unbranched malto-oligosaccharide tail on amylopectin + n phosphate (EC 3.1.3)
   enzyme: 6-phosophogluco-starch phosphatase [Arabidopsis thaliana], encoded by SEX4 (AT3G52180); evidence: PMID 20679247, 18419779, 20018599, 19141707. Note: SEX4 is a Laforin-like dual-specific phosphatase that acts on phosphorylated maltodextrin strands as well as phosphorylated starch granules in vitro[PMID 20018599, 19141707]. Studies have shown that in chloroplasts, the sequential action of the glucan, water dikinase (GWD) and phosphoglucan, water dikinase (PWD) enzymes lead to the phosphorylation of amylopectin on the C6 and C3 residues of glucose. SEX4 can remove phosphate groups from both of these residues. sex4 mutants have elevated starch levels and accumulate significant amounts of soluble phosphorylated intermediates of starch breakdown.
   follows step 1
5. an exposed unphosphorylated, unbranched malto-oligosaccharide tail on amylopectin + n H2O => maltose + an exposed unphosphorylated, (α-1,6)-branched malto-oligosaccharide tail on amylopectin (EC 3.2.1.2)
   enzyme: 1,4-α-D-glucan maltohydrolase [Arabidopsis thaliana], encoded by BAM3 (AT4G17090); located in chloroplast stroma; evidence: PMID 17631522, 18390594, 10652124, 20192737. Note: β-amylase 3 (BAM3 / ct-BMY) is an exohydrolase which hydrolyzes the α-(1->4) glucosidic linkages of starch. It removes maltose units sequentially. BAM3 from Arabidopsis was the first leaf chloroplast β-amylase characterized. BAM3 expressed in E. coli has β-amylase activity [PMID 10652124, 18390594] and bam3 Arabidopsis mutants have reduced β-amylase activity and elevated starch levels. In addition, recombinant BAM3 is imported into the stroma of pea chloroplasts and a GFP-tagged version of BAM3 accumulates in Arabidopsis chloroplasts in vivo. In starch degradation, the presumed substrate for BAM3 is the exposed linear end of an amylopectin chain that has at least 4 glucose units, all of which are unphosphorylated. However, upstream of this exposed linear end there may still be phosphate groups and α-1,6-branch points in the amylopectin. BAM3 may then also act on the long-linear chains of maltose once they have been released from the starch granule by the activity of glucan phosphatase
   follows step 3
6. an exposed unphosphorylated, (α-1,6)-branched malto-oligosaccharide tail on amylopectin + n H2O => amylopectin + n linear malto-oligosaccharide (EC 3.2.1.68)
   enzyme: isoamylase [Arabidopsis thaliana], encoded by ISA3 (AT4G09020); evidence: PMID 16495218. Note: Isoamylase 3 (ISA3) is a debranching enzyme involved in starch degradation in the chloroplasts of Arabidopsis [PMID 16495218, 18815382]. In particular, this enzyme may play a role at the surface of starch granules within the chloroplasts based on the localization of GFP-tagged ISA3 to granule-like chloroplastic structures. The phenotypes associated with isa3 mutant plants further suggest a functional role for this enzyme in starch breakdown in planta, because isa3 mutants have elevated levels of leaf starch and a reduced rate of starch degradtion. In addition, the amylopectin fraction of their starch has a high number of short branches not seen in wild type plants.
   follows step 7
7. a linear malto-oligosaccharide + H2O => a linear malto-oligosaccharide + maltose (EC 3.2.1.2)
   enzyme: 1,4-α-D-glucan maltohydrolase [Arabidopsis thaliana], encoded by BAM3 (AT4G17090); located in chloroplast stroma; evidence: PMID 17631522, 18390594, 10652124, 20192737. Note: β-amylase 3 (BAM3 / ct-BMY) is an exohydrolase which hydrolyzes the α-(1->4) glucosidic linkages of starch. It removes maltose units sequentially. BAM3 from Arabidopsis was the first leaf chloroplast β-amylase characterized. BAM3 expressed in E. coli has β-amylase activity [PMID 10652124, 18390594] and bam3 Arabidopsis mutants have reduced β-amylase activity and elevated starch levels. In addition, recombinant BAM3 is imported into the stroma of pea chloroplasts and a GFP-tagged version of BAM3 accumulates in Arabidopsis chloroplasts in vivo. In starch degradation, the presumed substrate for BAM3 is the exposed linear end of an amylopectin chain that has at least 4 glucose units, all of which are unphosphorylated. However, upstream of this exposed linear end there may still be phosphate groups and α-1,6-branch points in the amylopectin. BAM3 may then also act on the long-linear chains of maltose once they have been released from the starch granule by the activity of glucan phosphatase
8. a glucan + maltotriose <=> a glucan + D-glucopyranose (EC 2.4.1.25)
   enzyme: 4-α-glucanotransferase [Chlamydomonas reinhardtii], encoded by Cre02.g105600; evidence: PMID 10444082, 12746519. Note: The DPE1 / STA11 protein in Chlamydomonas reinhardtii is a disproportionating enzyme [PMID 12746519, 10444082, 10444083]. Interestingly, unlike the corresponding DPE1 protein in Arabidopsis thaliana col which appears to play a role in starch degradation, the DPE1 enzyme in Chlamydomonas reinhardtii seems to contribute to starch biosynthesis based on the starchless phenotype of the sta11 mutants [PMID 12746519, 10444082, 10444083]. Experiments using extracts from wild type and sta11 mutant strains indicate that this enzyme can use maltotriose and several other maltooligosaccharides as substrates and releases glucose. DPE1 / STA11 is predicted to have a role in recycling the malto-oligosaccharides released by the isoamylase complex in chloroplasts and using them to modify pre-amylopectin during starch biosynthesis, more specifically, by attaching linear malto-oligosaccharides to the outer amylopectin chains [PMID 10444083]. This is consistent with the buildup of linear malto-oligosaccharides in sta11 mutants.
   enzyme: maltotriose α-1,4-glucanotransferase [Arabidopsis thaliana], encoded by DPE1 (AT5G64860); evidence: PMID 11359613. Note: D-enzyme is a 4-alpha-D-glucanotransferase. It transfers maltose units from one 1,4-alpha-D-glucan to another. Malto-oligosaccharides are the preferred substrates in-vitro. The role of D-enzyme was not clear before. The Arabidopsis DPE1 is the first D-enzyme which was shown to be involved in starch degradation. The knockout mutant of Dpe1 accumulated a much higher level of malto-oligosaccharides during the dark period for starch degradation. The role of DPE1 was indicated to create longer malto-oligosaccharides from shorter ones so that the longer ones can become substrates for other starch degradation enzymes such as beta-amylase or starch phosphorylase.
   enzyme: maltotriose α-1,4-D-glucanotransferase [Solanum tuberosum], gene not recorded (protein disproportionating enzyme); located in plastid; evidence: PMID 20700743, 7678257. Note: The purified D-enzyme from potato tuber can effectively use maltotriose, maltotertraose, and maltopentaose as substrates. It can also transfer malto-oligosaccharides from short chain amylose and amylopectin to glucose.
9. an exposed unphosphorylated, unbranched malto-oligosaccharide tail on amylopectin + n H2O => amylopectin + maltose (EC 3.2.1.2)
   enzyme: 1,4-a-D-glucan maltohydrolase [Arabidopsis thaliana], encoded by BAM3 (AT4G17090); located in chloroplast stroma; evidence: PMID 17631522, 18390594, 10652124, 20192737. Note: β-amylase 3 (BAM3 / ct-BMY) is an exohydrolase which hydrolyzes the α-(1->4) glucosidic linkages of starch. It removes maltose units sequentially. BAM3 from Arabidopsis was the first leaf chloroplast β-amylase characterized. BAM3 expressed in E. coli has β-amylase activity [PMID 10652124, 18390594] and bam3 Arabidopsis mutants have reduced β-amylase activity and elevated starch levels. In addition, recombinant BAM3 is imported into the stroma of pea chloroplasts and a GFP-tagged version of BAM3 accumulates in Arabidopsis chloroplasts in vivo. In starch degradation, the presumed substrate for BAM3 is the exposed linear end of an amylopectin chain that has at least 4 glucose units, all of which are unphosphorylated. However, upstream of this exposed linear end there may still be phosphate groups and α-1,6-branch points in the amylopectin. BAM3 may then also act on the long-linear chains of maltose once they have been released from the starch granule by the activity of glucan phosphatase
   follows step 3, 4

Genes (7): GWD, PWD, SEX4, BAM3, ISA3, Cre02.g105600, DPE1

The pathway described above is: starch degradation II

Identifier: PWY-6724
Pathway class: Glycan Pathways; Starch Degradation
Linked pathways: starch -> starch biosynthesis; D-glucose -> to cytosol; maltose -> to cytosol; D-GLUCOSE -> to cytosol -> sucrose biosynthesis I (from photosynthesis); α-maltose -> sucrose biosynthesis I (from photosynthesis)
References: PMID 19141707, 20018599, 17631522, 20192737, 10652124, 12508060, 11359613, 9761796, 9750347, 12508068, 10907795, 10318698, 19168640, 17248299, 18281416, 17018036, 18621947, 15173560

Summary:
General Background Plants accumulate and mobilize starch in both photosynthetic tissue (leaves) and non-photosynthetic storage tissues (such as tuber and seed endosperm). In leaves, starch is synthesized during the light period and is degraded during the dark period. In storage tissues, starch is degraded during tuber sprouting and seed germinating. Except for seed endosperm where starch degradation occurs in an acellular tissue, starch degradation generally occurs in the plastids (chloroplast of leaves and amyloplast of tubers) where starch accumulates. Isoforms of the starch degradation enzymes are also found and in many cases abundant in extra-plastidic subcellular locations in leaves and tubers. Their physiological functions are not well understood [PMID 20192737]. About This Pathway In leaves, starch biosynthesis leads to the formation of granules in the chloroplast stroma during the light period and the granules are degraded during the dark period. The starch granules have very complex structures. Starch is composed of two different polyglucan chains, amylopectins and α-amyloses. The amylopectin chains form double helices that are tightly packed in layers of crystalline lamellae. Starch degradation must proceed from the outside of these granules and requires the disruption of the tight association between amylopectin chains [PMID 20192737]. Recent work has helped to reveal multiple enzymes that are involved in making the exterior polyglucan chains on the starch polymers more accessible to hydrolytic degradation. Notably, in Arabidopsis two enzymes, glucan, water dikinase (GWD) [PMID 16914145, 17666166] and phosphoglucan, water dikinase (PWD) [PMID 15686522, 15618411] sequentially catalyze the addition of phosphate to the C6 and then the C3 residues of glucosyl residues in the amylopectin chains to move them from an insoluble to a soluble state [PMID 19325165, 20192737]. The SEX4 glucan phosphatase can help to make these soluble chains better substrates for the hydrolytic activity of β-amylases by removing the phosphates residues [PMID 20192737]. β-amylases such as BAM3 remove maltose units from the α-1,4-linked unbranched chains of the amylopectin. Maltose is then transported out of the chloroplast for inclusion in various cytosolic sugar metabolism pathways. As BAM3 and other chloroplastic β-amylases release maltose from the exposed chains, they eventually encounter branch points introduced by α-1,6-linked glucosyl residues. Glucoses linked in this manner are not substrates for β-amylases so these enzymes cannot act on the exposed chains again until a debranching enzyme, such as isoamylase 3 (ISA3) removes the α-1,6 linkages. Chloroplastic β-amylases can then continue to release maltose units for export. Malto-oligosaccharide chains containing fewer than four glucosyl residues can be acted on by DPE1 or other chloroplastic disproportionating enzymes to release glucose. This glucose is also be transported to the cytosol for use in sugar metabolism [PMID 20192737]. Though it is not depicted in this pathway, Chloroplastic β-amylases enzymes also likey act on any α-1,4-linked-malto-oligosaccharide chains that are free in the stroma that contain at least four glucose residues [PMID 20192737]. In some species, including Chlamydomonas reinhardtii [PMID 17018036]and Oryza sativa (rice) [PMID 18621947], the malto-oligosaccharides may also be broken down to α-D-glucose 1-phosphate by malto-oligosaccharide phosphorylase enzymes (see reaction). Although a chloroplastic enzyme with this activity can be found in Arabidopsis (PHS1), there is no evidence that it actually participates in starch degradation in that species [PMID 15173560]. In general, the potential in planta role of these enzymes in starch degradation remains a matter of on-going debate and investigation [PMID 20192737].
